Negative regulation of insulin secretion 3 (Mouse)
GO-CAM causal activity model. Organism: Mus musculus.

Activities:
1. proteinase-activated receptor activity, enabled by F2rl1 [mutant phenotype: PMID 17992256]
   occurs in: plasma membrane
   part of: G protein-coupled receptor signaling pathway (part of biological regulation; occurs in type B pancreatic cell) [PMID 17992256]
   directly positively regulates (+) step 6 (G-protein beta/gamma-subunit complex calcium channel inhibitor activity); step 4 (potassium channel activator activity); step 2 (adenylate cyclase inhibitor activity)
2. adenylate cyclase inhibitor activity
   occurs in: plasma membrane
   part of: G protein-coupled receptor signaling pathway (part of biological regulation; occurs in type B pancreatic cell) [PMID 17992256]
   directly negatively regulates (-) step 3 (adenylate cyclase activity)
3. adenylate cyclase activity
   occurs in: plasma membrane
   part of: G protein-coupled receptor signaling pathway (part of biological regulation; occurs in type B pancreatic cell)
4. potassium channel activator activity
   occurs in: plasma membrane
   part of: G protein-coupled receptor signaling pathway (part of biological regulation; occurs in type B pancreatic cell) [PMID 17992256]
   directly positively regulates (+) step 5 (Kcnj6 potassium channel activity)
5. potassium channel activity, enabled by Kcnj6 [direct assay: PMID 20393461]
   occurs in: plasma membrane
   part of: biological regulation [PMID 34636409]
6. calcium channel inhibitor activity, enabled by G-protein beta/gamma-subunit complex
   occurs in: plasma membrane
   part of: G protein-coupled receptor signaling pathway (part of biological regulation; occurs in type B pancreatic cell)
   directly negatively regulates (-) step 7 (voltage-gated calcium channel complex voltage-gated calcium channel activity)
7. voltage-gated calcium channel activity, enabled by voltage-gated calcium channel complex
   occurs in: plasma membrane
   part of: biological regulation
8. biological regulation
   negatively regulates (-) step 9 (insulin secretion) [mutant phenotype: PMID 17992256]
9. insulin secretion
   occurs in: type B pancreatic cell [PMID 17992256]

Gene products: F2rl1, Kcnj6